isl2a (ZFIN:ZDB-GENE-980526-562)
GO-CAM causal activity model. Organism: Danio rerio.

Annotated activities:
- isl2a acts causally upstream of or within axon extension [PMID 24513284]
- isl2a acts causally upstream of or within angioblast cell migration [PMID 27126199]
- isl2a acts causally upstream of or within axon guidance [PMID 16672347]
- isl2a acts causally upstream of or within exocrine pancreas development [PMID 23518338]
- isl2a acts causally upstream of or within neuron fate specification [PMID 16672347]
- isl2a acts causally upstream of or within axonogenesis [PMID 23136389]
- isl2a acts causally upstream of or within venous blood vessel morphogenesis [PMID 27126199]